# formate--tetrahydrofolate ligase
KEGG ortholog K01938
Symbol: fhs
EC: 6.3.4.3

Reactions catalysed
  Tetrahydrofolate + Formate + ATP <=> ADP + Orthophosphate + 10-Formyltetrahydrofolate (R00943)

Pathways
  One carbon pool by folate (map00670)
  Carbon fixation pathways in prokaryotes (map00720)
  Metabolic pathways (map01100)
  Microbial metabolism in diverse environments (map01120)
  Carbon metabolism (map01200)
  Biosynthesis of cofactors (map01240)

Modules
  C1-unit interconversion, prokaryotes (M00140)
  Reductive acetyl-CoA pathway (Wood-Ljungdahl pathway) (M00377)

Functional classification
  Enzymes > 6. Ligases > 6.3  Forming carbon-nitrogen bonds > 6.3.4  Other carbon-nitrogen ligases > 6.3.4.3  formate---tetrahydrofolate ligase

Genes in model organisms
  Arabidopsis thaliana (thale cress): THFS
  Oryza sativa japonica (Japanese rice): 4347204

Cross-references
  COG: COG2759
  GO: 0004329

References
  Crowley PJ et al. Genetic and physiologic analysis of a formyl-tetrahydrofolate synthetase mutant of Streptococcus mutans. J Bacteriol 179:1563-72 (1997) PMID:9045814
